ACSL5: pathway-derived functional interactions
Reactome functional interaction network. Organism: Homo sapiens.

ACSL5 is acted on by [expression control] HNF4A.